Organism: Deinococcus radiodurans (strain ATCC 13939 / DSM 20539 / JCM 16871 / CCUG 27074 / LMG 4051 / NBRC 15346 / NCIMB 9279 / VKM B-1422 / R1)

Member: Aconitate hydratase A, gene acn (DR_1720), UniProt Q9RTN7, EC 4.2.1.3, 4.2.1.99
  citrate = D-threo-isocitrate [RHEA:10336]
  (2S,3R)-3-hydroxybutane-1,2,3-tricarboxylate = 2-methyl-cis-aconitate + H2O [RHEA:17941]
  Cofactors: [4Fe-4S] cluster
  Evidence for the pathway: by similarity

Pathway: propanoate degradation (organic acid metabolism) in Deinococcus radiodurans (strain ATCC 13939 / DSM 20539 / JCM 16871 / CCUG 27074 / LMG 4051 / NBRC 15346 / NCIMB 9279 / VKM B-1422 / R1).
